Ly96: innate immunity interactions
Curated in InnateDB. Organism: Mus musculus.

- Complex of 3 interactors (physical association). anti tag coimmunoprecipitation, kidney cell line, PMID 15908446
- Complex of 3 interactors (physical association). surface plasmon resonance, PMID 17767165
- Ly96 interacts with Tlr4 (physical association). x-ray crystallography, PMID 17803912; fluorescence-activated cell sorting, kidney cell line, PMID 12496426; coimmunoprecipitation, PMID 10725698; x-ray crystallography, PMID 22532668; molecular sieving, PMID 21857663; comigration in non denaturing gel electrophoresis, PMID 22532668